MS4A2 (membrane spanning 4-domains A2)
Homo sapiens, PhosphoSitePlus regulatory sites

Protein type: Membrane protein, integral; Membrane protein, multi-pass; Receptor, misc.
UniProt: Q01362

Modified sites with a known effect (1):
- Y219 phosphorylation: KVPEDRVyEELNIYS | function: molecular association, regulation | protein binding: LYN (induced) | PMID 15339926
